Organism: Homo sapiens
EC: 2.3.2.13
General function: Involved in protein-glutamine gamma-glutamyltransferase activity
Specific function: Catalyzes the calcium-dependent formation of isopeptide cross-links between glutamine and lysine residues in various proteins, as well as the conjugation of polyamines to proteins. Involved in the formation of the cornified envelope (CE), a specialized component consisting of covalent cross-links of proteins beneath the plasma membrane of terminally differentiated keratinocytes. Catalyzes small proline-rich proteins (SPRR1 and SPRR2) and LOR cross-linking to form small interchain oligomers, which are further cross-linked by TGM1 onto the growing CE scaffold (By similarity). In hair follicles, involved in cross-linking structural proteins to hardening the inner root sheath.
Domains: Transglut_C (PF00927), Transglut_core (PF01841), Transglut_N (PF00868)

## Reactions
Protein glutamine + alkylamine = protein N(5)-alkylglutamine + Ammonia (experimental data)

## Associated metabolites
Calcium; Ammonia; L-Glutamine (PMID 17139284, 17016423, 11093806, 7733658, 14508061); Guanosine monophosphate (PMID 17139284, 17016423)

## Gene Ontology
Biological process: protein tetramerization; keratinocyte differentiation; hair follicle morphogenesis; peptide cross-linking; cell envelope organization; keratinization
Cellular component: cytoplasm; extrinsic to internal side of plasma membrane
Function: catalytic activity; transferase activity; transferase activity, transferring acyl groups; transferase activity, transferring amino-acyl groups; protein-glutamine gamma-glutamyltransferase activity
Molecular function: magnesium ion binding; GTPase activity; calcium ion binding; GTP binding; protein-glutamine gamma-glutamyltransferase activity; GDP binding
Process: metabolic process; macromolecule metabolic process; macromolecule modification; protein modification process; post-translational protein modification; peptide cross-linking

## References
PMID 14702039, PMID 15489334, PMID 19690332, PMID 11780052, PMID 8099584

Protein: Protein-glutamine gamma-glutamyltransferase E (gene TGM3, UniProt Q08188, HMDBP00665, locus 20q11.2); also called Protein-glutamine gamma-glutamyltransferase E 27 kDa catalytic chain, Protein-glutamine gamma-glutamyltransferase E 50 kDa non-catalytic chain, TG(E), TGE, TGase E, TGase-3, Transglutaminase E, Transglutaminase-3